Use of natural AhR ligands as potential therapeutic modalities against inflammatory disorders
Use of natural AhR ligands as potential therapeutic modalities against inflammatory disorders. Philip B Busbee, et al. Nutr Rev. ;71(6):353-369. PMC4076843, F2

(a) Ligand passes through plasma membrane into the cellular cytoplasm. (b) Ligand binds the cytosolic AhR complex. (c) The ligand-bound AhR complex is translocated into the nucleus. (d) The ligand-bound AhR complex dissociates from chaperone proteins after dimerization with ARNT. (e) Ligand-bound AhR/ARNT complex binds to DREs/XREs, (f) which leads to transcriptional activation of target genes.

Possible Homo sapiens genes, matched automatically to the figure's text: AHR, ARNT, CYP1A1
